MNXR190778: CDP-2,3-di-O-geranylgeranyl-sn-glycerol synthase

Reaction: CTP + Digeranylgeranylglyceryl phosphate = diphosphate + CDP-2,3-digeranylgeranyl-sn-glycerol
Not balanced or not checked.

The same reaction in each source database:
- BiGG CDGGGS: Diphosphate + CDP-2,3-digeranylgeranyl-sn-glycerol = CTP C9H12N3O14P3 + H+ + Digeranylgeranylglyceryl phosphate
- ModelSEED rxn10456 (CDP-2,3-di-O-geranylgeranyl-sn-glycerol synthase; CDGGGS): CTP + digeranylgeranylglyceryl phosphate = PPi + CDP-2,3-digeranylgeranyl-sn-glycerol
